Malonyl-CoA sensing in a cell circuit
Poly(3-hydroxypropionate): Biosynthesis Pathways and Malonyl-CoA Biosensor Material Properties. Albert Gyapong Aduhene, et al. Front Bioeng Biotechnol. 2021;9:646995. PMC7978226, F3

Mechanism of Malonyl-CoA sensing in a cell circuit. (A, B) Schematic representation of Malonyl-CoA metabolic sensor that shows binding of Malonyl-CoA to C-terminus of FapR cascade into a conformation change of N-terminus, FapR-fapO interaction is destabilized. (C) The metabolic switch turns on the expression of the Malonyl-CoA source pathway (ACC) and turns off the sink pathway (FAS) at a low cellular Malonyl-CoA amount. The switch turns on the sink pathway at a high cellular Malonyl-CoA amount and turns off the source pathway.
